MNXR204046: reaction in the MetaNetX namespace

Reaction: 5-hydroxy-fluvastatin [side 1] = 5-hydroxy-fluvastatin [side 2]
Mass and charge balanced. Transport between compartments.
Compounds:
- 5-hydroxy-fluvastatin (MNXM1581252; vmhM:5ohfvs), C24H25FNNaO5, charge 0, SMILES CC(C)N1C2=C(C=C([O-])C=C2)C(C2=CC=C(F)C=C2)=C1C=CC(O)CC(O)CC(=O)O.[Na+]

The same reaction in each source database:
- VMH 5OHFVSitr: 5-hydroxy-fluvastatin [endoplasmic reticulum] => 5-hydroxy-fluvastatin [cytosol]
- VMH 5OHFVSte: 5-hydroxy-fluvastatin [cytosol] => 5-hydroxy-fluvastatin [extracellular]
- VMH 5OHFVStepp: 5-hydroxy-fluvastatin [cytosol] => 5-hydroxy-fluvastatin [periplasm]
- VMH 5OHFVStex: 5-hydroxy-fluvastatin [extracellular] => 5-hydroxy-fluvastatin [periplasm]
